# rno-miR-139-5p

Organism: Rattus norvegicus
Source: miRTarBase
Content: experimentally tested microRNA to target interactions; genes are those of the organism named

Repressed targets with strong evidence (3):
- Irs1 (insulin receptor substrate 1): Luciferase reporter assay, qRT-PCR, Western blot; PMID 28346520
- Grin2a (glutamate ionotropic receptor NMDA type subunit 2A): qRT-PCR, Western blot; PMID 27731509
- Pafah1b1 (platelet-activating factor acetylhydrolase 1b, regulatory subunit 1): Luciferase reporter assay, Microarray, qRT-PCR, Western blot (site ATCTACAG); PMID 24647639
